Pathway figure: Overview of the degradation capacity of aromatic compounds by B
Paper: The missing link: Bordetella petrii is endowed with both the metabolic versatility of environmental bacteria and virulence traits of pathogenic Bordetellae. Roy Gross, et al. BMC Genomics. 2008;9:449-449. PMC2572626, F5

Caption: Overview of the degradation capacity of aromatic compounds by B. petrii. Aromatic compounds (boxed) are funneled through a variety of peripheral reactions (represented by arrows) into central intermediates, which are then processed by a central pathway to TCA cycle intermediates. However, neither salicylate nor phenylacetate could be used by B. petrii as sole source of carbon and energy (data not shown), probably due to the absence of a ferredoxin reductase encoding gene within the salicylate 5-hydroxylase encoding gene cluster (Bpet2804-2806 cluster), and an incomplete paaZ gene in the phenylacetate catabolic gene cluster (Bpet 1923–1935). 4-hydroxyphenylacetate is used as sole source of carbon and energy (data not shown), even though no gene with similarity to those encoding 4-hydroxyphenylacetate 3-hydroxylase was found in the genome (see Methods for experimental details).
